Organism: Rattus norvegicus
EC: 1.1.1.-
Specific function: Cytoplasmic potassium channel subunit that modulates the characteristics of the channel-forming alpha-subunits (PubMed:9763623, PubMed:21357749). Contributes to the regulation of nerve signaling, and prevents neuronal hyperexcitability (By similarity). Promotes expression of the pore-forming alpha subunits at the cell membrane, and thereby increases channel activity (PubMed:10896669, PubMed:16770729, PubMed:18003609, PubMed:21357749). Promotes potassium channel closure via a mechanism that does not involve physical obstruction of the channel pore (PubMed:21357749). Modulates the functional properties of KCNA4 (PubMed:9763623). Modulates the functional properties of KCNA5 (By similarity). Enhances KCNB2 channel activity (By similarity). Binds NADPH and has NADPH-dependent aldoketoreductase activity (PubMed:18672894, PubMed:21209188). Has broad substrate specificity and can catalyze the reduction of methylglyoxal, 9,10-phenanthrenequinone, prostaglandin J2, 4-nitrobenzaldehyde, 4-nitroacetophenone and 4-oxo-trans-2-nonenal (in vitro) (PubMed:18672894).
Domains: Aldo_ket_red (PF00248)

Associated metabolites
4-Nitrobenzaldehyde; 9,10-Phenanthrenequinone

Gene Ontology
Biological process: hematopoietic progenitor cell differentiation; NADPH oxidation; myoblast differentiation; neuromuscular process; regulation of action potential; regulation of potassium ion transmembrane transport; regulation of protein localization to cell surface
Cellular component: juxtaparanode region of axon; pinceau fiber; potassium channel complex; voltage-gated potassium channel complex; extrinsic to internal side of plasma membrane; cytoskeleton; cytosol; axon terminus; membrane; axon; neuron projection; postsynaptic density
Molecular function: aldo-keto reductase (NADP) activity; D-threo-aldose 1-dehydrogenase activity; protein-containing complex binding; ion channel binding; potassium channel regulator activity; voltage-gated potassium channel activity

References
PMID 22673903, PMID 8183366, PMID 9334400, PMID 9763623, PMID 10477520, PMID 10896669, PMID 11086297, PMID 12860406, PMID 15618540, PMID 16079148, PMID 18672894, PMID 18003609, PMID 21357749, PMID 21209188, PMID 23318870, PMID 10884227, PMID 16002581, PMID 18004376, PMID 20534430, PMID 20360102, PMID 23705070

Protein: Voltage-gated potassium channel subunit beta-2 (gene KCNAB2, UniProt P62483, HMDBP12315); also called K(+) channel subunit beta-2, Kv-beta-2